Glycerol degradation via glycerol kinase pathway in Citrobacter koseri (strain ATCC BAA-895 / CDC 4225-83 / SGSC4696)

Class: Polyol metabolism

Sub-pathway: sn-glycerol 3-phosphate from glycerol
Step 1 of 1: Glycerol kinase, gene glpK (CKO_03072), UniProt A8AL00, EC 2.7.1.30
  glycerol + ATP = sn-glycerol 3-phosphate + ADP + H(+) [RHEA:21644]
  Regulation: Activity of this regulatory enzyme is affected by several metabolites. Allosterically and non-competitively inhibited by fructose 1,6-bisphosphate (FBP) and unphosphorylated phosphocarrier protein EIIA-Glc (III-Glc), an integral component of the bacterial phosphotransferase (PTS) system.
  Evidence for the pathway: by sequence model

Sub-pathway: glycerone phosphate from sn-glycerol 3-phosphate (anaerobic route)
Step 1 of 1: Anaerobic glycerol-3-phosphate dehydrogenase subunit B, gene glpB (CKO_00535), UniProt A8ADX8, EC 1.1.5.3
  a quinone + sn-glycerol 3-phosphate = dihydroxyacetone phosphate + a quinol [RHEA:18977]
  Cofactors: FMN
  Evidence for the pathway: by sequence model
